# TIWARI_2X6_BOTH-PLATFORM_UP

Organism: Arabidopsis thaliana
Source: PlantGSEA

Up-2x6-List of genes that are upregulated or downregulated in both the platforms. (Table S3 PubmedID:20406451)

Genes (288):
ABI5, AGL28, AGL29, AGL38, AGL57, AGL62, AGP2, ANNAT1, ARI11, AST56, AT1G04680, AT1G06020, AT1G11850, AT1G13680, AT1G15430, AT1G16290, AT1G26610, AT1G28400, AT1G44130, AT1G47480, AT1G48010, AT1G50040, AT1G54020, AT1G56620, AT1G60570,
AT1G60590, AT1G63220, AT1G65900, AT1G67750, AT1G69190, AT1G72080, AT1G72110, AT1G73560, AT1G73610, AT1G74010, AT1G74990, AT1G75880, AT1G75900, AT1G76880, AT1G78460, AT2G02490, AT2G02515, AT2G05540, AT2G15340, AT2G15740, AT2G18490, AT2G20595, AT2G25330, AT2G25790, AT2G26050,
AT2G27080, AT2G29340, AT2G30810, AT2G33620, AT2G34840, AT2G36560, AT2G37540, AT2G39210, AT2G39640, AT2G39980, AT2G42270, AT2G42490, AT2G43670, AT2G44130, AT2G46375, AT2G47050, AT3G01240, AT3G02670, AT3G05460, AT3G05860, AT3G07820, AT3G10240, AT3G10780, AT3G11150, AT3G11920,
AT3G14530, AT3G15357, AT3G17150, AT3G17710, AT3G18560, AT3G19390, AT3G21410, AT3G24210, AT3G24510, AT3G25160, AT3G26110, AT3G28750, AT3G28830, AT3G28850, AT3G29570, AT3G46840, AT3G46860, AT3G47800, AT3G49270, AT3G49770, AT3G57160, AT3G58540, AT3G59480, AT4G02300, AT4G16500,
AT4G18970, AT4G20200, AT4G20830, AT4G20840, AT4G22730, AT4G23520, AT4G25900, AT4G29550, AT4G29700, AT4G30380, AT4G30650, AT4G32105, AT4G33830, AT4G33840, AT4G35725, AT4G36590, AT4G39320, AT5G01870, AT5G02580, AT5G03510, AT5G07030, AT5G07410, AT5G07430, AT5G09370, AT5G12070,
AT5G13620, AT5G14130, AT5G14470, AT5G14920, AT5G15140, AT5G19290, AT5G19580, AT5G19700, AT5G20430, AT5G20740, AT5G22270, AT5G24316, AT5G26220, AT5G26630, AT5G34883, AT5G34885, AT5G39880, AT5G40040, AT5G46950, AT5G47350, AT5G54220, AT5G58660, AT5G63070, AT5G63990, B120,
BDG1, BG1, BGAL7, BGLU18, BGLU28, BGLU29, BNQ2, BSU1, BXL3, CALS5, CDG1, CHI, CHX18, CKX2, CWLP, CYCD4;1, CYCD4;2, CYP79A2, CYP79C1, CYP81D2, CYP86A4, CYP90D1, DD46, DEL2, DHAR2,
DIN2, DREB26, DXPS1, ELF5A-1, emb1997, emb2204, ENODL22, ERF-1, EXO, EXPB4, FAF2, FRO8, FWA, FXG1, GA1, GA20OX5, GA2OX2, GA3OX4, GAD3, GAD4, GDH1, GDU4, GGPS3, GGT2, GH3.3,
GLC, GLYI4, GRP23, GulLO3, GUS3, HB40, HTH, IAA31, IAA7, INT4, LAC14, LAX3, LCR24, LCR59, LOX1, LSH7, LTL1, MBP1, MBP2, MIPS3, MPC, MUB5, NANA, NAP, NF-YC6,
NIP1;2, NRT2.3, OEP16-1, OFP14, PA2, PAB5, PAP20, PDIL1-2, PDIL1-6, PGA4, PHE1, PHT1;7, PIN7, PKR2, PLP9, PMZ, PP2-B1, PPC3, PRA1.B6, PROPEP2, PTR5, RABA3, RALFL26, RGL2, RR18,
RR22, SBT5.4, SCRL6, SK3, sks14, SKS6, SP1L5, SS3, SSL2, SSP, STM, STP12, STP14, SULTR1;2, SULTR3;5, SULTR4;2, SUVH7, SWEET8, TBL36, TBL41, TET9, TOM7-2, TPS2, TRI, TT2,
TYRDC, UGT88A1, UMAMIT33, UNE4, VGD1, VGDH1, VGDH2, WRKY10, WSD1, XTH31, XYP1, YUC10, YUC6

Collection: Literature
